EC 3.6.1.11: exopolyphosphatase (BRENDA) (part 3 of 5)
Reaction: (Polyphosphate)n + H2O = (polyphosphate)n-1 + phosphate

Protein in Pseudomonas aeruginosa: ppx (Q9S605) [Zago 1999]; ppx (Q9ZN70) [Gallarato 2014]; studied in [Beassoni 2015]
Substrates and products in Pseudomonas aeruginosa: (polyphosphate)n + H2O -> (polyphosphate)n-1 + phosphate [Zago 1999]; Pseudomonas aeruginosa exopolyphosphatase catalyzes the hydrolysis of polyphosphates (polyP), producing polyphosphate_n-1 plus inorganic phosphate, but the exopolyphosphatase is also a polyphosphate:ADP phosphotransferase. 0.1 ml of enzyme and polyphosphate substrate in 50 mM Tris-HCl, pH 8.0, 80 mM KCl, and 5 mM MgCl2 are mixed with 0.4 ml of a solution with 2.5% (NH4)6Mo7O24 x (H2O)4 in 3 NH2SO4 and 0.4 ml of 2% ascorbic acid/2% hydrazine in 0.1 NH2SO4, and the solution is brought to a final volume of 1.2 ml with triple glass-distilled water. Quantification of free phosphate is performed after 30 min of incubation at 37°C through measurement of the absorbance at 820 nm [Beassoni 2015]; polyphosphate25 + H2O -> polyphosphate24 + phosphate [Beassoni 2015]; polyphosphate45 + H2O -> polyphosphate44 + phosphate [Beassoni 2015]; polyphosphate65 + H2O -> polyphosphate64 + phosphate [Beassoni 2015]; polyphosphate75 + H2O -> polyphosphate74 + phosphate [Beassoni 2015]
Metals and ions in Pseudomonas aeruginosa: Cs+ (activates wild-type, full-length enzyme paPpx(1-506)) [Beassoni 2015]; K+ (a nonessential activator of paPpx, presence of K+ does not affect the affinity of the enzyme for Mg2+, activates wild-type, full-length enzyme paPpx(1-506). The activity curve obtained with K+ is sigmoid and reaches its maximum activity at concentrations of 80 mM. Km(app)K+ is 42 mM) [Beassoni 2015]; Mg2+ (required, values of 0.5(app)Mg2+ in paPpx(1-506) and NpaPpx(1-314) are 0.30 mM and 0.28 mM, respectively. The interaction between paPpx(1-506) and Mg2+ occurs in the N-terminal domain) [Beassoni 2015]; behavior of the full-length paPpx(1-506) and N-paPpx(1-314) against different concentration of divalent ions such as Mg2+, Zn2+, Ca2+, and Mn2+ as effectors, in presence of a saturating concentration (0.008 mM) for the substrate polyphosphate65. The activation of both enzyme variants by Mg2+ is similar and shows no inhibition at high concentrations of this ion. The activation by Ca2+ and Mn2+ is negligible. Li+ and Na+ have no effects on enzyme activity, while NH4+, K+, Rb+, and Cs+ are activators of paPpx(1-506). Tetramethylammonium is not an activator of paPpx(1-506) [Beassoni 2015]; NH4+ (activates wild-type, full-length enzyme paPpx(1-506). The activity curve obtained with NH4+ is sigmoid and reaches its maximum activity at concentrations of 30 mM. Km(app)NH4+ is 10 mM) [Beassoni 2015]; Rb+ (activates wild-type, full-length enzyme paPpx(1-506)) [Beassoni 2015]; Zn2+ (Zn2+ is able to activate the enzyme only 20% compared to Mg2+) [Beassoni 2015]
Activators (+) in Pseudomonas aeruginosa: Dimethylamine (9% activation compared to NH4+) [Beassoni 2015]; methylamine (28% activation compared to NH4+) [Beassoni 2015]; trimethylamine (5% activation compared to NH4+) [Beassoni 2015]
KM in Pseudomonas aeruginosa: kinetic analysis of recombinant wild-type and truncated mutant enzymes, exopolyphosphatase activity and polyphosphate:ADP phosphotransferase activity (EC 2.7.4.), overview [Beassoni 2015]; 0.0013 mM for polyphosphate75 (pH 8.0, 37°C, full-length enzyme) [Beassoni 2015]; 0.00329 mM for polyphosphate65 (pH 8.0, 37°C, full-length enzyme) [Beassoni 2015]; 0.00714 mM for polyphosphate45 (pH 8.0, 37°C, full-length enzyme) [Beassoni 2015]; 0.01103 mM for polyphosphate25 (pH 8.0, 37°C, full-length enzyme) [Beassoni 2015]; 0.02083 mM for polyphosphate25 (pH 8.0, 37°C, truncated enzyme) [Beassoni 2015]; 0.0236 mM for polyphosphate45 (pH 8.0, 37°C, truncated enzyme) [Beassoni 2015]; 0.02517 mM for polyphosphate65 (pH 8.0, 37°C, truncated enzyme) [Beassoni 2015]; 0.03067 mM for polyphosphate75 (pH 8.0, 37°C, truncated enzyme) [Beassoni 2015]
kcat in Pseudomonas aeruginosa: 5.29 s-1 for polyphosphate45 (pH 8.0, 37°C, truncated enzyme) [Beassoni 2015]; 6.69 s-1 for polyphosphate75 (pH 8.0, 37°C, truncated enzyme) [Beassoni 2015]; 6.86 s-1 for polyphosphate65 (pH 8.0, 37°C, truncated enzyme) [Beassoni 2015]; 7.26 s-1 for polyphosphate25 (pH 8.0, 37°C, truncated enzyme) [Beassoni 2015]; 40.2 s-1 for polyphosphate25 (pH 8.0, 37°C, full-length enzyme) [Beassoni 2015]; 41.23 s-1 for polyphosphate45 (pH 8.0, 37°C, full-length enzyme) [Beassoni 2015]; 53.03 s-1 for polyphosphate65 (pH 8.0, 37°C, full-length enzyme) [Beassoni 2015]; 57.02 s-1 for polyphosphate75 (pH 8.0, 37°C, full-length enzyme) [Beassoni 2015]
kcat/KM in Pseudomonas aeruginosa: 218.13 mM-1 s-1 for polyphosphate75 (pH 8.0, 37°C, truncated enzyme) [Beassoni 2015]; 224.15 mM-1 s-1 for polyphosphate45 (pH 8.0, 37°C, truncated enzyme) [Beassoni 2015]; 272.55 mM-1 s-1 for polyphosphate65 (pH 8.0, 37°C, truncated enzyme) [Beassoni 2015]; 348.54 mM-1 s-1 for polyphosphate25 (pH 8.0, 37°C, truncated enzyme) [Beassoni 2015]; 3644.6 mM-1 s-1 for polyphosphate25 (pH 8.0, 37°C, full-length enzyme) [Beassoni 2015]; 5774.5 mM-1 s-1 for polyphosphate45 (pH 8.0, 37°C, full-length enzyme) [Beassoni 2015]; 16118.5 mM-1 s-1 for polyphosphate65 (pH 8.0, 37°C, full-length enzyme) [Beassoni 2015]; 43861.5 mM-1 s-1 for polyphosphate75 (pH 8.0, 37°C, full-length enzyme) [Beassoni 2015]
Function in Pseudomonas aeruginosa: physiological function (exopolyphosphatase Ppx is involved in the production of virulence factors associated with both acute infection (e.g. motility-promoting factors, blue/green pigment production, C6-C12 quorum-sensing homoserine lactones) and chronic infection (e.g. rhamnolipids, biofilm formation). Pseudomonas aeruginosa maintains consistently proper levels of Ppx regardless of environmental conditions. A mutant strain lacking Ppx activity does not grow in phosphate-deficient medium and the survival after 8 or 24 h declines by 25-30% of the initial value) [Gallarato 2014]; a homology model of paPpx in a closed conformation is constructed by comparative modeling, molecular dynamic simulations, overview. Docking study with bound metals and/or ADP defining the N-paPpx(1-314) model in open conformation as receptor. Enzyme electrostatic potential calculations [Beassoni 2015]
Expression in Pseudomonas aeruginosa: under nitrogen-limiting conditions, exopolyphosphatase expression is controlled from a sigma54-dependent promoter activated by the response regulator NtrC. Under phosphate limitation, the expression is controlled from a sigma70 promoter, activated by PhoB [Gallarato 2014]
Variants in Pseudomonas aeruginosa: construction of a truncated enzyme mutants comprising amino acid residues 1-314 of 506 (N-paPpx(1-314)), or residues 1-303 (N-paPpx(1-303)), or residues 315-506 (C-paPpx(315-506)) of paPpx, amplified from Pseudomonas aeruginosa wild-type strain PAO1 chromosomal DNA through PCR. Only paPpx(1-506) and N-paPpx(1-314) are enzymatically active, while C-paPpx(315-506) lacks enzymatic activity [Beassoni 2015]
Subunits in Pseudomonas aeruginosa: x * 56419, sequence calculation, wild-type, full-length enzyme [Beassoni 2015]
pH optimum in Pseudomonas aeruginosa: 8 (assay at) [Beassoni 2015]
Temperature optimum in Pseudomonas aeruginosa: 37 °C (assay at) [Beassoni 2015]
Cloning in Pseudomonas aeruginosa: expression in Escherichia coli [Zago 1999]; gene ppx, recombinant expression of N-terminally His6-tagged wild-type and mutant enzymes in Escherichia coli strains XL10-Gold and BL21-CodonPlus [Beassoni 2015]
Purification in Pseudomonas aeruginosa: recombinant [Zago 1999]; recombinant His6-tagged wild-type and mutant enzymes from Escherichia coli strain BL21-CodonPlus by nickel affinity chromatography, dialysis, tag cleavage thriugh thrombin, and again dialysis [Beassoni 2015]
Names used in Pseudomonas aeruginosa: PPX [Zago 1999, Gallarato 2014]; paPpx [Beassoni 2015]

Protein in Trypanosoma brucei brucei: Tb05.45E22.680;Tb927.5.4350 (Q57Z14), NH4 (Q583R7) [Cordeiro 2019]
Natural substrates and products in Trypanosoma brucei brucei: polyphosphate60 + H2O -> polyphosphate59 + phosphate [Cordeiro 2019]; polyphosphate700 + H2O -> polyphosphate699 + phosphate [Cordeiro 2019]
Substrates and products in Trypanosoma brucei brucei: ADP + H2O -> AMP + phosphate [Cordeiro 2019]; ATP + 2 H2O -> AMP + 2 phosphate [Cordeiro 2019]; TbNH2 is an exopolyphosphatase with higher activity on short chain polyphosphates. TbNH2 can dephosphorylate ATP and ADP but with lower affinity than for polyphosphate. No activity with 5-diphosphoinositol pentakisphosphate (5-IP7). TbNH2 has a higher affinity for polyphosphate700 than for polyphosphate60. TbNH2 has activity to release the gamma and beta phosphates from ATP and ADP [Cordeiro 2019]; TbNH4 is an endo- and exopolyphosphatase that has similar activity on polyphosphate of various chain sizes. The enzyme has a higher affinity for polyphosphate60 than for polyphosphate700. No activity with 5-diphosphoinositol pentakisphosphate (5-IP7). Malachite green assay [Cordeiro 2019]
Metals and ions in Trypanosoma brucei brucei: Co2+ (activates) [Cordeiro 2019]; Mg2+ (required) [Cordeiro 2019]; Mn2+ (required) [Cordeiro 2019]; Mn2+ (activates) [Cordeiro 2019]; enzyme TbNH2 is able to hydrolyze polyphosphate with Mg2+ and Co2+ as cofactors, but has lower activity with Mn2+ [Cordeiro 2019]; Mg2+ or Mn2+ are the preferred cofactors while no activity is detected with Co2+ [Cordeiro 2019]
Inhibitors (-) in Trypanosoma brucei brucei: EDTA [Cordeiro 2019]
KM in Trypanosoma brucei brucei: 0.0465 mM for ADP (pH 7.4, 37°C, recombinant enzyme) [Cordeiro 2019]; 0.0781 mM for ATP (pH 7.4, 37°C, recombinant enzyme) [Cordeiro 2019]; 0.0822 mM for polyphosphate60 (pH 7.4, 37°C, recombinant enzyme) [Cordeiro 2019]; 0.1256 mM for polyphosphate700 (pH 7.4, 37°C, recombinant enzyme) [Cordeiro 2019]; 0.1494 mM for polyphosphate700 (pH 7.4, 37°C, recombinant enzyme) [Cordeiro 2019]; 0.2005 mM for polyphosphate60 (pH 7.4, 37°C, recombinant enzyme) [Cordeiro 2019]
kcat in Trypanosoma brucei brucei: 2.512 s-1 for polyphosphate700 (pH 7.4, 37°C, recombinant enzyme) [Cordeiro 2019]; 12.555 s-1 for ADP (pH 7.4, 37°C, recombinant enzyme) [Cordeiro 2019]; 16.39 s-1 for polyphosphate700 (pH 7.4, 37°C, recombinant enzyme) [Cordeiro 2019]; 22.649 s-1 for ATP (pH 7.4, 37°C, recombinant enzyme) [Cordeiro 2019]; 27.95 s-1 for polyphosphate60 (pH 7.4, 37°C, recombinant enzyme) [Cordeiro 2019]; 44.11 s-1 for polyphosphate60 (pH 7.4, 37°C, recombinant enzyme) [Cordeiro 2019]
kcat/KM in Trypanosoma brucei brucei: 20000 mM-1 s-1 for polyphosphate700 (pH 7.4, 37°C, recombinant enzyme) [Cordeiro 2019]; 110000 mM-1 s-1 for polyphosphate700 (pH 7.4, 37°C, recombinant enzyme) [Cordeiro 2019]; 220000 mM-1 s-1 for polyphosphate60 (pH 7.4, 37°C, recombinant enzyme) [Cordeiro 2019]; 270000 mM-1 s-1 for ATP (pH 7.4, 37°C, recombinant enzyme) [Cordeiro 2019]; 290000 mM-1 s-1 for ADP (pH 7.4, 37°C, recombinant enzyme) [Cordeiro 2019]; 340000 mM-1 s-1 for polyphosphate60 (pH 7.4, 37°C, recombinant enzyme) [Cordeiro 2019]
Function in Trypanosoma brucei brucei: evolution (the Nudix superfamily (Pfam PF00293) is found in archaea, bacteria, eukaryotes and viruses and includes pyrophosphohydrolases of nucleotide sugars and alcohols, nucleoside and deoxynucleoside triphosphates ([d]NTPs), dinucleoside polyphosphates, dinucleotide coenzymes and capped RNAs. Trypanosoma brucei has five Nudix hydrolases) [Cordeiro 2019]; physiological function (NHs can participate in polyphosphate homeostasis and therefore may help control polyphosphate levels in glycosomes, cytosol and nuclei of Trypanosoma brucei. Endopolyphosphatase (PPN) activity cleaves internal phosphoanhydride bonds generating shorter polyphosphate molecules. Nudix hydrolase 4 (TbNH4 or TbDcp2) is a mRNA de-capping enzyme that removes the 5' cap from processed mRNAs, EC 3.6.1.62) [Cordeiro 2019]; physiological function (NHs can participate in polyphosphate homeostasis and therefore may help control polyphosphate levels in glycosomes, cytosol and nuclei of Trypanosoma brucei. Hydrolysis of polyphosphate with release of phosphate occurs by the activity of a cytosolic exopolyphosphatase (PPX)) [Cordeiro 2019]
Localisation in Trypanosoma brucei brucei: cytosol [Cordeiro 2019]; glycosome [Cordeiro 2019]; nucleus [Cordeiro 2019]
pH optimum in Trypanosoma brucei brucei: 7.4 (assay at) [Cordeiro 2019]; 8 [Cordeiro 2019]
Temperature optimum in Trypanosoma brucei brucei: 37 °C (assay at) [Cordeiro 2019]
Cloning in Trypanosoma brucei brucei: recombinant expression of His-tagged enzyme in Escherichia coli strain BL21-CodonPlus (DE3) [Cordeiro 2019]; recombinant expression of His-tagged enzyme in Escherichia coli strain BL21-CodonPlus(DE3), recombinant overexpression in Trypanosoma brucei procyclic 29-13 TetR/T7RNAP cell line [Cordeiro 2019]
Purification in Trypanosoma brucei brucei: recombinant His-tagged enzyme from Escherichia coli strain BL21-CodonPlus (DE3) by nickel affinity chromatography and dialysis [Cordeiro 2019]
Names used in Trypanosoma brucei brucei: exopolyphosphatase [Cordeiro 2019]; cf. EC 3.6.1.62 and EC 3.6.1.10 [Cordeiro 2019]; Nudix hydrolase [Cordeiro 2019]; Tb927.5.4350 [Cordeiro 2019]; Tb927.6.2670 [Cordeiro 2019]; TbDcp2 [Cordeiro 2019]; TbNH2 [Cordeiro 2019]; TbNH4 [Cordeiro 2019]

Protein in Corynebacterium glutamicum: Cgl0977 (Q8NRR8), Cgl0408 (Q8NT99) [Lindner 2009]
Natural substrates and products in Corynebacterium glutamicum: (phosphate)n + H2O -> (phosphate)n-1 + phosphate (degradation of polyphosphate) [Lindner 2009]
Substrates and products in Corynebacterium glutamicum: PPX2 is active with short-chain polyphosphates, even accepting diphosphate [Lindner 2009]; tetraphosphate + H2O -> triphosphate + phosphate [Lindner 2009]; triphosphate + H2O -> diphosphate + phosphate [Lindner 2009]
Metals and ions in Corynebacterium glutamicum: Fe2+ (enzyme is stimulated 0.26fold at a concentration of 2 mM) [Lindner 2009]; K+ (PPX2 activity is increased, 25 mM KCl resulting in a 3fold increase in the specific activity) [Lindner 2009]; Mg2+ (enzyme requires Mg2+ cations but is inhibited by higher concentrations, Mg2+ shows the highest stimulation at 2 mM) [Lindner 2009]; Mn2+ (enzyme is stimulated 0.86fold at a concentration of 2 mM) [Lindner 2009]; Zn2+ (enzyme is stimulated 0.11fold at a concentration of 2 mM) [Lindner 2009]
Activators (+) in Corynebacterium glutamicum: CaCl2, BaCl2, CuSO4, and SnCl2 do not show any activating effect on PPX2 [Lindner 2009]
Inhibitors (-) in Corynebacterium glutamicum: ADP [Lindner 2009]; ATP [Lindner 2009]; Ca2+ (PPX2 is inhibited by millimolar concentrations) [Lindner 2009]; CaCl2 (3.8 mM CaCl2 leads to half-maximal inhibition of His-tagged PPX2) [Lindner 2009]; dATP [Lindner 2009]; dGTP [Lindner 2009]; GTP [Lindner 2009]; ITP [Lindner 2009]; Mg2+ (PPX2 is inhibited by millimolar concentrations, activity is reduced 2fold at 10 mM MnCl2) [Lindner 2009]; Mn2+ (PPX2 is inhibited by millimolar concentrations, activity is reduced 2fold at 3.5 mM MnCl2) [Lindner 2009]; Pyrophosphate (8.2 mM pyrophosphate leads to half-maximal inhibition of His-tagged PPX2) [Lindner 2009]
Ki in Corynebacterium glutamicum: 0.4 mM for dGTP [Lindner 2009]; 0.6 mM for ADP [Lindner 2009]; 0.6 mM for dATP [Lindner 2009]; 0.8 mM for GTP [Lindner 2009]; 0.8 mM for ITP [Lindner 2009]; 2.6 mM for ATP [Lindner 2009]
KM in Corynebacterium glutamicum: 0.04 mM for Triphosphate (in 50 mM PIPES, pH 6.8 containing 25 mM KCl and 2 mM MgCl2) [Lindner 2009]; 0.11 mM for Tetraphosphate (in 50 mM PIPES, pH 6.8 containing 25 mM KCl and 2 mM MgCl2) [Lindner 2009]
kcat in Corynebacterium glutamicum: 0.6 s-1 for Triphosphate (in 50 mM PIPES, pH 6.8 containing 25 mM KCl and 2 mM MgCl2) [Lindner 2009]; 0.9 s-1 for Tetraphosphate (in 50 mM PIPES, pH 6.8 containing 25 mM KCl and 2 mM MgCl2) [Lindner 2009]
Specific activity in Corynebacterium glutamicum: when various short- to medium-chain PolyPs are tested, His-tagged PPX2 is most active with polyphosphates of 3-20 phosphate residues [Lindner 2009]; 0.04 µmol/min/mg (analysis of the constructed deletion mutant ppx2 reveal reduced exopolyphosphatase activity, samples containing 50 mM PIPES, pH 6.8, 25 mM KCl, and 2 mM MgCl2) [Lindner 2009]; 0.08 µmol/min/mg (analysis of the constructed deletion mutant ppx1 reveal reduced exopolyphosphatase activity, samples containing 50 mM PIPES, pH 6.8, 25 mM KCl, and 2 mM MgCl2) [Lindner 2009]; 0.12 µmol/min/mg (wild type, samples containing 50 mM PIPES, pH 6.8, 25 mM KCl, and 2 mM MgCl2) [Lindner 2009]; 0.43 µmol/min/mg (overexpression of ppx1 increase the specific activity of exopolyphosphatase by 4fold compared to that of the empty vector control) [Lindner 2009]; 0.8 µmol/min/mg (crude cell extracts of wild type strain pVWEx1-ppx2 show 6fold higher exopolyphosphatase activity than those of wild type pVWEx1) [Lindner 2009]
Subunits in Corynebacterium glutamicum: monomer (determined by gel filtration) [Lindner 2009]
pH optimum in Corynebacterium glutamicum: 6.8 (highest activity of recombinant His-tagged PPX2 is reached in 50 mM PIPES buffer) [Lindner 2009]
Temperature optimum in Corynebacterium glutamicum: 30 °C [Lindner 2009]
Thermal stability in Corynebacterium glutamicum: 25-40 °C (at pH 6.8, 2 mM MgCl2 and 25 mM KCl, no significant loss of activity is observed after 60 min) [Lindner 2009]; 45 °C (after preheating at 45°C for 30 and 60 min, 70% and 40% of the PPX2 activity remains) [Lindner 2009]; 50 °C (after preheating at 50°C, His-tagged PPX2 loses its activity quickly, after incubation for 60 min, no activity remains) [Lindner 2009]; 60 °C (complete inactivation of His-tagged PPX2 within 5 min) [Lindner 2009]
Cloning in Corynebacterium glutamicum: expression in Escherichia coli, overexpression of ppx2 gene in Corynebacterium glutamicum results in higher exopolyphosphatase activities in crude extracts and deletion of the gene with lower activities than those of the wild-type strain [Lindner 2009]; overexpression of ppx1 gene in Corynebacterium glutamicum results in higher exopolyphosphatase activities in crude extracts and deletion of the gene with lower activities than those of the wild-type strain [Lindner 2009]
Purification in Corynebacterium glutamicum: recombinant ppx2 enzyme is purified by Ni-nitrilotriacetic acid chromatography [Lindner 2009]
Names used in Corynebacterium glutamicum: exopolyphosphatase [Lindner 2009]; PPX1 [Lindner 2009]; PPX2 [Lindner 2009]

Protein in Chlorobaculum tepidum: CT1713 (Q8KBS0), CT0099 (Q8KG69) [Albi 2014]
Substrates and products in Chlorobaculum tepidum: (phosphate)13-18 + H2O -> (phosphate)12-17 + phosphate [Albi 2014]; (phosphate)3 + H2O -> (phosphate)2 + phosphate [Albi 2014]; (phosphate)3 + H2O -> (phosphate)2 + phosphate (best substrate) [Albi 2014]; (phosphate)300 + H2O -> (phosphate)299 + phosphate (or even longer chain length) [Albi 2014]; guanosine 5'-tetraphosphate + H2O -> GTP + phosphate [Albi 2014]; isoform Ppx1 shows substantial nucleoside triphosphatase activity [Albi 2014]
Metals and ions in Chlorobaculum tepidum: K+ (20 mM, about 3fold stimulation) [Albi 2014]; Mg2+ (best activator, maximum activity at 5 mM) [Albi 2014]; Mn2+ (5 mM, about 37% of the activity with Mg2+) [Albi 2014]; Mn2+ (5 mM, about 65% of the activity with Mg2+) [Albi 2014]; presence of divalent cation is absolutely required, Mg2+ is preferred [Albi 2014]
Inhibitors (-) in Chlorobaculum tepidum: EDTA [Albi 2014]
KM in Chlorobaculum tepidum: 0.0977 mM for (phosphate)3 (pH 6.5, 25°C) [Albi 2014]; 0.213 mM for (phosphate)3 (pH 6.5, 25°C) [Albi 2014]; 0.242 mM for guanosine 5'-tetraphosphate (pH 6.5, 25°C) [Albi 2014]; 0.264 mM for (phosphate)13-18 (pH 6.5, 25°C) [Albi 2014]; 0.335 mM for guanosine 5'-tetraphosphate (pH 6.5, 25°C) [Albi 2014]; 0.597 mM for (phosphate)13-18 (pH 6.5, 25°C) [Albi 2014]
kcat in Chlorobaculum tepidum: 13.5 s-1 for (phosphate)3 (pH 6.5, 25°C) [Albi 2014]; 14.2 s-1 for guanosine 5'-tetraphosphate (pH 6.5, 25°C) [Albi 2014]; 157 s-1 for (phosphate)13-18 (pH 6.5, 25°C) [Albi 2014]; 308 s-1 for guanosine 5'-tetraphosphate (pH 6.5, 25°C) [Albi 2014]; 399 s-1 for (phosphate)3 (pH 6.5, 25°C) [Albi 2014]; 458 s-1 for (phosphate)13-18 (pH 6.5, 25°C) [Albi 2014]
kcat/KM in Chlorobaculum tepidum: 42 mM-1 s-1 for guanosine 5'-tetraphosphate (pH 6.5, 25°C) [Albi 2014]; 63 mM-1 s-1 for (phosphate)3 (pH 6.5, 25°C) [Albi 2014]; 263 mM-1 s-1 for (phosphate)13-18 (pH 6.5, 25°C) [Albi 2014]; 1273 mM-1 s-1 for guanosine 5'-tetraphosphate (pH 6.5, 25°C) [Albi 2014]; 1716 mM-1 s-1 for (phosphate)13-18 (pH 6.5, 25°C) [Albi 2014]; 4081 mM-1 s-1 for (phosphate)3 (pH 6.5, 25°C) [Albi 2014]
Specific activity in Chlorobaculum tepidum: 15 µmol/min/mg (substrate (phosphate)300, pH 6.5, 25°C) [Albi 2014]; 126 µmol/min/mg (substrate (phosphate)300, pH 6.5, 25°C) [Albi 2014]; 170 µmol/min/mg (substrate (phosphate)13-18, pH 6.5, 25°C) [Albi 2014]; 180 µmol/min/mg (substrate (phosphate)13-18, pH 6.5, 25°C) [Albi 2014]; 590 µmol/min/mg (substrate (phosphate)3, pH 6.5, 25°C) [Albi 2014]
Subunits in Chlorobaculum tepidum: dimer (2 * 59900, SDS-PAGE) [Albi 2014]; monomer (1 * 37000, SDS-PAGE) [Albi 2014]
Molecular weight in Chlorobaculum tepidum: 37000 Da (1 * 37000, SDS-PAGE) [Albi 2014]; 38800 Da (gel filtration) [Albi 2014]; 59900 Da (2 * 59900, SDS-PAGE) [Albi 2014]; 100400 Da (gel filtration) [Albi 2014]
pH optimum in Chlorobaculum tepidum: 6.5 [Albi 2014]
pH range in Chlorobaculum tepidum: 5.5-7.5 (more than 30-40% of maximum activity) [Albi 2014]; 10 (about 90% of maximum activity) [Albi 2014]
Cloning in Chlorobaculum tepidum: expression in Escherichia coli [Albi 2014]
Names used in Chlorobaculum tepidum: CT0099 [Albi 2014]; CT1713 [Albi 2014]; PPX1 [Albi 2014]; PPX2 [Albi 2014]

Protein in Mycobacterium tuberculosis: ppx (P9WHV4) [Thayil 2011]; ppx1 (P9WHV5) [Choi 2012]; ppx1 (P9WHV5), ppx2 (P96374) [Tiwari 2022]
Substrates and products in Mycobacterium tuberculosis: (phosphate)n + H2O -> (phosphate)n-1 + phosphate [Thayil 2011]; the enzyme does not cleave ppGpp [Thayil 2011]; (polyphosphate)130 + H2O -> (polyphosphate)129 + phosphate [Choi 2012]; (polyphosphate)14 + H2O -> (polyphosphate)13 + phosphate [Choi 2012]; (polyphosphate)60 + H2O -> (polyphosphate)59 + phosphate [Choi 2012]; no substrate: guanosine pentaphosphate. Enzyme hydrolyzes ATP and ADP, but lacks GTPase activities [Choi 2012]; both PPX1 and PPX2 also display GTPase and ATPase activity in vitro [Tiwari 2022]; polyP17 + H2O -> polyP16 + phosphate [Tiwari 2022]; triphosphate + H2O -> diphosphate + phosphate [Tiwari 2022]
Metals and ions in Mycobacterium tuberculosis: Mg2+ (may partly substitute for Mn2+) [Choi 2012]; Mn2+ (required, optimum concentration 1 mM) [Choi 2012]; no activity with Ca2+, Co2+, Cu2+ or Fe2+ ions [Choi 2012]; Zn2+ (may partly substitute for Mn2+) [Choi 2012]; Mg2+ (required) [Tiwari 2022]
Inhibitors (-) in Mycobacterium tuberculosis: Guanosine 5'-pentaphosphate (1 mM, 73% resiudal activity) [Choi 2012]; guanosine 5'-tetraphosphate (1 mM, 68% resiudal activity) [Choi 2012]
KM in Mycobacterium tuberculosis: 0.0059 mM for (polyphosphate)14 (pH 6.8, 37°C) [Choi 2012]; 0.0121 mM for (polyphosphate)60 (pH 6.8, 37°C) [Choi 2012]; 0.0173 mM for (polyphosphate)130 (pH 6.8, 37°C) [Choi 2012]
kcat in Mycobacterium tuberculosis: 6.7 s-1 for (polyphosphate)130 (pH 6.8, 37°C) [Choi 2012]; 7.3 s-1 for (polyphosphate)60 (pH 6.8, 37°C) [Choi 2012]; 10.2 s-1 for (polyphosphate)14 (pH 6.8, 37°C) [Choi 2012]
kcat/KM in Mycobacterium tuberculosis: 387 mM-1 s-1 for (polyphosphate)130 (pH 6.8, 37°C) [Choi 2012]; 603 mM-1 s-1 for (polyphosphate)60 (pH 6.8, 37°C) [Choi 2012]; 1729 mM-1 s-1 for (polyphosphate)14 (pH 6.8, 37°C) [Choi 2012]
Function in Mycobacterium tuberculosis: malfunction (deficiency of exopolyphosphatase results in decelerated growth during logarithmic-phase in axenic cultures, and tolerance to the cell wall-active drug isoniazid. The enzyme-deficient mutant shows a significant survival defect in activated human macrophages and reduced persistence in the lungs of guinea pigs) [Thayil 2011]; physiological function (exopolyphosphatase is required for long-term survival of Mycobacterium tuberculosis in necrotic lung lesion) [Thayil 2011]; physiological function (simultaneous deletion of both PPX1 and PPX2 strain leads to compromised biofilm formation and results in the suppression of the expression of dormancy-associated genes. Both PPX1 and PPX2 enzymes are important for Mycobacterium tuberculosis to establish infection in guinea pigs) [Tiwari 2022]
Expression in Mycobacterium tuberculosis: up-regulated (expression is increased by about 10fold, in low oxygen growth conditions) [Tiwari 2022]; up-regulated (expression is increased by about 25fold, in low oxygen growth conditions) [Tiwari 2022]
Subunits in Mycobacterium tuberculosis: x * 36600, SDS-PAGE [Thayil 2011]
Molecular weight in Mycobacterium tuberculosis: 36600 Da (x * 36600, SDS-PAGE) [Thayil 2011]
pH optimum in Mycobacterium tuberculosis: 6.8 [Choi 2012]; 7-8 [Tiwari 2022]
Cloning in Mycobacterium tuberculosis: expressed in Escherichia coli Arctic Express (DE3) cells [Thayil 2011]; expression in Escherichia coli [Choi 2012]; expressed and purified as MBP fusion proteins from Escherichia coli [Tiwari 2022]
Names used in Mycobacterium tuberculosis: MT0516 [Thayil 2011]; PPX [Thayil 2011]; Rv0496 [Choi 2012, Tiwari 2022]; Rv1026 [Tiwari 2022]

Protein in Magnusiomyces magnusii: studied in [Afansieva 1973]
Substrates and products in Magnusiomyces magnusii: (polyphosphate)n + H2O -> (polyphosphate)n-1 + phosphate (n = 40, 72, 180 or 290, highest reaction rate, when n is 40) [Afansieva 1973]
Metals and ions in Magnusiomyces magnusii: Co2+ (Mn2+ or Co2+ required. Mg2+, Zn2+, Fe2+, and Ni2+ are less effective) [Afansieva 1973]; Fe2+ (Mn2+ or Co2+ required. Mg2+, Zn2+, Fe2+, and Ni2+ are less effective) [Afansieva 1973]; Mg2+ (Mn2+ or Co2+ required. Mg2+, Zn2+, Fe2+, and Ni2+ are less effective) [Afansieva 1973]; Mn2+ (Mn2+ or Co2+ required. Mg2+, Zn2+, Fe2+, and Ni2+ are less effective) [Afansieva 1973]; Ni2+ (Mn2+ or Co2+ required. Mg2+, Zn2+, Fe2+, and Ni2+ are less effective) [Afansieva 1973]; Zn2+ (Mn2+ or Co2+ required. Mg2+, Zn2+, Fe2+, and Ni2+ are less effective) [Afansieva 1973]
Inhibitors (-) in Magnusiomyces magnusii: Ag+ [Afansieva 1973]; Al3+ [Afansieva 1973]; Ca2+ [Afansieva 1973]; Cd2+ [Afansieva 1973]; Cu2+ [Afansieva 1973]; EDTA [Afansieva 1973]; Hg2+ [Afansieva 1973]; KCN [Afansieva 1973]; NaF [Afansieva 1973]; Pb2+ [Afansieva 1973]; PCMB [Afansieva 1973]; phosphate [Afansieva 1973]; UO22+ [Afansieva 1973]
pH optimum in Magnusiomyces magnusii: 7.1 [Afansieva 1973]
pH range in Magnusiomyces magnusii: 6.2-8.4 (pH 6.2: about 35% of maximal activity, pH 8.4: about 60% of maximal activity) [Afansieva 1973]
Temperature optimum in Magnusiomyces magnusii: 37 °C [Afansieva 1973]
Temperature range in Magnusiomyces magnusii: 30-48 °C (30°C: about about 60% of maximal activity, 48°C: about 40% of maximal activity) [Afansieva 1973]
Thermal stability in Magnusiomyces magnusii: 40 °C (15 min, 70% loss of activity) [Afansieva 1973]; 60 °C (2 min, complete loss of activity, slight protection from heat inactivation, 10%, by 1 mM MnCl2) [Afansieva 1973]
Stability in Magnusiomyces magnusii: loss of activity after dialysis [Afansieva 1973]
Storage in Magnusiomyces magnusii: -20°C, stable for months [Afansieva 1973]

Protein in Leishmania major: promastigotes [Rodrigues 2002]
Substrates and products in Leishmania major: (polyphosphate)n + H2O -> (polyphosphate)n-1 + phosphate (no acyivity if n = 200) [Rodrigues 2002]; guanosine 5'-tetraphosphate + H2O -> ? [Rodrigues 2002]; ATP, diphosphate and p-nitrophenyl phosphate are not substrates [Rodrigues 2002]
Metals and ions in Leishmania major: Co2+ (little effect on polyP15 hydrolysis) [Rodrigues 2002]; Mg2+ (best activator at 1 mM using polyP3, polyP4 and polyP15 as substrates) [Rodrigues 2002]; Mn2+ (best activator for guanosine 5'-tetraphosphate hydrolysis) [Rodrigues 2002]; no activity measured in absence of divalent cations [Rodrigues 2002]
Inhibitors (-) in Leishmania major: Cu2+ (strong inhibitor) [Rodrigues 2002]; heparin (80% inhibition at 0.1 mM) [Rodrigues 2002]; Zn2+ (strong inhibitor) [Rodrigues 2002]
KM in Leishmania major: 26.8 mM for (Polyphosphate)n (n = 4, pH 7.2) [Rodrigues 2002]; 28.1 mM for (Polyphosphate)n (n = 3, pH 7.2) [Rodrigues 2002]; 39.1 mM for (Polyphosphate)n (n = 15, pH 7.2) [Rodrigues 2002]; 54.5 mM for guanosine 5'-tetraphosphate (pH 7.2) [Rodrigues 2002]; 57.6 mM for (Polyphosphate)n (n = 75, pH 7.2) [Rodrigues 2002]; 1343 mM for (Polyphosphate)n (n = 45, pH 7.2) [Rodrigues 2002]
Localisation in Leishmania major: cytosol [Rodrigues 2002]; vacuole [Rodrigues 2002]
Subunits in Leishmania major: x * 48000, SDS-PAGE [Rodrigues 2002]
Molecular weight in Leishmania major: 48000 Da (x * 48000, SDS-PAGE) [Rodrigues 2002]
pH optimum in Leishmania major: 6.5 (hydrolysis of polyP3) [Rodrigues 2002]; 7-8 [Rodrigues 2002]
Storage in Leishmania major: -80°C, 300 mM NaCl, 250 mM sucrose, 2 mM dithiothreitiol, several months, no activity loss [Rodrigues 2002]
Cloning in Leishmania major: expression in Escherichia coli of a his-tagged recombinant enzyme [Rodrigues 2002]
Purification in Leishmania major: isolation of a recombinant His-tagged protein by affinity chromatography followed by cleavage of the polyhistidine tag [Rodrigues 2002]
Names used in Leishmania major: LmPPX [Rodrigues 2002]

References:
[Afansieva 1973] Afansieva, T.P.; Kulaev, I.S. Polyphosphate phosphohydrolase from Endomyces magnusii (1973), Biochim. Biophys. Acta, 321, 336-347.
[Rodrigues 2002] Rodrigues, C.O.; Ruiz, F.A.; Vieira, M.; Hill, J.E.; Docampo, R. An acidocalcisomal exopolyphosphatase from Leishmania major with high affinity for short chain polyphosphate (2002), J. Biol. Chem., 277, 50899-50906.
[Zago 1999] Zago, A.; Chugani, S.; Chakrabarty, A.M. Cloning and characterization of polyphosphate kinase and exopolyphosphatase genes from Pseudomonas aeruginosa 8830 (1999), Appl. Environ. Microbiol., 65, 2065-2071.
[Lindner 2009] Lindner, S.N.; Knebel, S:; Wesseling,H.; Schoberth, S.M.; Wendisch, V.F. Exopolyphosphatases PPX1 and PPX2 from Corynebacterium glutamicum[down-pointing small open triangle] (2009), Appl. Environ. Microbiol., 75, 3161-3170.
[Thayil 2011] Thayil, S.M.; Morrison, N.; Schechter, N.; Rubin, H.; Karakousis, P.C. The role of the novel exopolyphosphatase MT0516 in Mycobacterium tuberculosis drug tolerance and persistence (2011), PLoS ONE, 6, e28076.
[Albi 2014] Albi, T.; Serrano, A. Two exopolyphosphatases with distinct molecular architectures and substrate specificities from the thermophilic green-sulfur bacterium Chlorobium tepidum TLS (2014), Microbiology, 160, 2067-2078.
[Gallarato 2014] Gallarato, L.A.; Sanchez, D.G.; Olvera, L.; Primo, E.D.; Garrido, M.N.; Beassoni, P.R.; Morett, E.; Lisa, A.T. Exopolyphosphatase of Pseudomonas aeruginosa is essential for the production of virulence factors, and its expression is controlled by NtrC and PhoB acting at two interspaced promoters (2014), Microbiology, 160, 406-417.
[Choi 2012] Choi, M.Y.; Wang, Y.; Wong, L.L.; Lu, B.T.; Chen, W.Y.; Huang, J.D.; Tanner, J.A.; Watt, R.M. The two PPX-GppA homologues from Mycobacterium tuberculosis have distinct biochemical activities (2012), PLoS ONE, 7, e42561.
[Cordeiro 2019] Cordeiro, C.D.; Ahmed, M.A.; Windle, B.; Docampo, R. NUDIX hydrolases with inorganic polyphosphate exo- and endopolyphosphatase activities in the glycosome, cytosol and nucleus of Trypanosoma brucei (2019), Biosci. Rep., 39, BSR20190894 .
[Beassoni 2015] Beassoni, P.R.; Gallarato, L.A.; Boetsch, C.; Garrido, M.N.; Lisa, A.T. Pseudomonas aeruginosa exopolyphosphatase is also a polyphosphate ADP phosphotransferase (2015), Enzyme Res., 2015, 404607 .
[Tiwari 2022] Tiwari, P.; Gosain, T.P.; Chugh, S.; Singh, M.; Sankhe, G.D.; Arora, G.; Kidwai, S.; Agarwal, S.; Saini, D.K.; Singh, R. Exopolyphosphatases PPX1 and PPX2 from Mycobacterium tuberculosis regulate dormancy response and pathogenesis (2022), Microb. Pathog., 173, 105885.